# Phosphoserine phosphatase (SER2, YGR208W, UniProt P42941); also called PSP, PSPase, O-phosphoserine phosphohydrolase

Organism: Saccharomyces cerevisiae S288C
EC: 3.1.3.3
Location: Cytoplasmic
General function: Involved in catalytic activity
Specific function: O-phospho-L(or D)-serine + H(2)O = L(or D)- serine + phosphate

## Reactions
DL-O-Phosphoserine + water => phosphate + L-Serine
O-Phospho-L-serine + water => L-Serine + phosphate

## Pathways
glycine metabolism (PW002398); serine metabolism (PW002402); Glycine, serine and threonine metabolism (ec00260); Methane metabolism (ec00680)

## Metabolites
DL-O-Phosphoserine; L-Serine; O-Phospho-L-serine; water; phosphate

## Gene Ontology
Function: phosphoric ester hydrolase activity; phosphatase activity; phosphoserine phosphatase activity; catalytic activity; hydrolase activity; hydrolase activity, acting on ester bonds
Process: serine family amino acid metabolic process; L-serine metabolic process; L-serine biosynthetic process; metabolic process; cellular metabolic process; cellular amino acid and derivative metabolic process; cellular amino acid metabolic process

## References
PMID 8904340, PMID 9169869, PMID 14562106